Organism: Danio rerio

Ligands in cell-cell communication lists:
- angpt1: listed by ConnectomeDB2025; inferred from the human pair; PMID 11172728, 15851516
- angpt4: listed by ConnectomeDB2025; inferred from the human pair; PMID 10051567, 15851516
- lect2.1: listed by ConnectomeDB2025; inferred from the human pair; PMID 31474362
- svep1 (Sushi, von Willebrand factor type A, EGF and pentraxin domain-containing protein 1): listed by ConnectomeDB2025; PMID 37097004, 37338522

Receptor: tie1
Protein name: Tyrosine-protein kinase receptor Tie-1 (Fragment)